Ube2n (MGI:MGI:1934835)
GO-CAM causal activity model. Organism: Mus musculus.

Annotated activities:
- Ube2n acts causally upstream of or within ubiquitin-dependent protein catabolic process [PMID 12039045]
- Ube2n has protein binding [PMID 23776175]
- Ube2n has protein binding; input Ube2v2 [PMID 12039045]
- Ube2n has protein binding; input Ube2v1 [PMID 23776175]
Other statements:
- Ube2n (contributes to ubiquitin conjugating enzyme activity) [PMID 22797923]
- Ube2n (located in nucleus) [PMID 15383616]
- Ube2n (part of protein-containing complex) [PMID 22797923]